Kinetic measurements of one enzymatic reaction
Arabidopsis thaliana: branched-chain-amino-acid transaminase (EC 2.6.1.42), BCAT3 (Q9M401). Source: Arabidopsis branched-chain aminotransferase 3 functions in both amino acid and glucosinolate biosynthesis (PMID 18162591).
  reverse direction; cofactor Pyridoxal phosphate; rate law Michaelis-Menten; recombinant; pH 8.3, 33 °C; Km(3-Methyl-2-oxopentanoate) 0.0001418 ± 2.88e-05 M, concentration(L-Glutamate) 0.3 M, concentration(Pyridoxal phosphate) 0.0001 M, concentration(3-Methyl-2-oxopentanoate) 0 to 0.002 M, Vmax 0.0002222 ± 1.127e-05 mol s^-1 g^-1
Methanococcus aeolicus: branched-chain-amino-acid transaminase (EC 2.6.1.42), ilvE (A6UWA0). Source: Characterization of amino acid aminotransferases of Methanococcus aeolicus (PMID 1729242).
  forward direction; pH 7.5, 37 °C; concentration(2-Oxoglutarate) 0.0005 to 0.005 M, Vmax 1.167e-05 katal g^-1, Km(L-Isoleucine) 0.0014 M, concentration(L-Isoleucine) 0.0002 to 0.005 M
  forward direction; pH 7.5, 37 °C; concentration(2-Oxoglutarate) 0.0001 to 0.001 M, concentration(L-Isoleucine) 0.002 to 0.0102 M, Km(2-Oxoglutarate) 0.0003 M, Vmax 2e-05 katal g^-1

Reaction: L-Isoleucine + 2-Oxoglutarate <-> L-Glutamate + 3-Methyl-2-oxopentanoate (SABIO-RK)
Pathways: 2-Oxocarboxylic acid metabolism; Biosynthesis of amino acids; Biosynthesis of secondary metabolites; Glucosinolate biosynthesis; Metabolic pathways; Valine, leucine and isoleucine biosynthesis; Valine, leucine and isoleucine degradation
KEGG Reaction: R02199
MetaNetX Reaction: MNXR96228
Rhea Reaction: 24801
MetaCyc Reaction: BRANCHED-CHAINAMINOTRANSFERILEU-RXN